Reaction: H(+) + 2-naphthaldehyde + NADPH = (2-naphthyl)methanol + NADP(+)
Mass and charge balanced.
Compounds:
- H(+) (MNXM1; mnx:PROTON), H, charge 1, SMILES [H+]
- 2-naphthaldehyde (MNXM4972; chebi:52368), C11H8O, charge 0, SMILES O=CC1=CC2=CC=CC=C2C=C1
- NADPH (MNXM738702; chebi:57783), C21H26N7O17P3, charge -4, SMILES NC(=O)C1=CN([C@@H]2O[C@H](COP(=O)([O-])OP(=O)([O-])OC[C@H]3O[C@@H](N4C=NC5=C4N=CN=C5N)[C@H](OP(=O)([O-])[O-])[C@@H]3O)[C@@H](O)[C@H]2O)C=CC1
- (2-naphthyl)methanol (MNXM4910; chebi:27615), C11H10O, charge 0, SMILES OCC1=CC2=CC=CC=C2C=C1
- NADP(+) (MNXM5; chebi:58349), C21H25N7O17P3, charge -3, SMILES NC(=O)C1=CC=C[N+]([C@@H]2O[C@H](COP(=O)([O-])OP(=O)([O-])OC[C@H]3O[C@@H](N4C=NC5=C4N=CN=C5N)[C@H](OP(=O)([O-])[O-])[C@@H]3O)[C@@H](O)[C@H]2O)=C1

The same reaction in each source database:
- SABIO-RK: H+ + NADPH + 2-Naphthaldehyde = NADP+ + (2-Naphthyl)methanol

Names: aldose reductase
EC numbers: 1.1.1.21 (aldose reductase)
Source identifiers: SABIO-RK 10816
MetaNetX MNXR130068
